ENTR1
Organism: Homo sapiens
Identifier: Q96C92
Protein name: Endosome-associated-trafficking regulator 1

Regulation collected from pathway and interaction resources:
MYC (Myc proto-oncogene protein) activates ENTR1 [SPIKE; PMID 17093053]
Binding partners, no direction known: CHD3 [HPRD, SPIKE; PMID 16169070]; GIT1 [HINT, HPRD, SPIKE; PMID 23108400, 16169070]; VIM [HPRD, SPIKE; PMID 16169070]

Intercellular roles and location: intracellular